Organism: Azotobacter vinelandii (strain DJ / ATCC BAA-1303)

Sub-pathway: N-formimidoyl-L-glutamate from L-histidine
Step 2 of 3: Urocanate hydratase, gene hutU (Avin_26180), UniProt C1DJM5, EC 4.2.1.49
  4-imidazolone-5-propanoate = trans-urocanate + H2O [RHEA:13101]
  Cofactors: NAD(+)
  Location: Cytoplasm
  Evidence for the pathway: by sequence model

Pathway: L-histidine degradation into L-glutamate (amino-acid degradation) in Azotobacter vinelandii (strain DJ / ATCC BAA-1303).
